MNXR152164: galactosyltransferase I (LPS core synthesis)

Reaction: UDP (MNXM1102128) + H(+) (MNXM1) + galactosyl-glucosyl-inner core oligosaccharide lipid A (MNXM737975) = UDP-alpha-D-glucose (MNXM1364019) + galactosyl-inner core polysaccharide-lipid A (MNXM738100)
Mass and charge balanced.

The same reaction in each source database:
- ModelSEED rxn08583 (galactosyltransferase I (LPS core synthesis); GALT1): UDP-glucose + glucosyl-inner core oligosaccharide lipid A = UDP + galactosyl-glucosyl-inner core oligosaccharide lipid A
